Cooperation of Prefoldin and TriC/CCT in actin and tubulin folding

Organism: Homo sapiens
Source: Reactome R-HSA-389958

Parent pathway: Chaperonin-mediated protein folding
Child pathways:
- Prefoldin mediated transfer of substrate to CCT/TriC (followed by: Folding of actin by CCT/TriC; Formation of tubulin folding intermediates by CCT/TriC)
- Formation of tubulin folding intermediates by CCT/TriC
- Folding of actin by CCT/TriC

In the case of actin and tubulin folding, and perhaps other substrates, the emerging polypeptide chain is transferred from the ribosome to TRiC via Prefoldin (Vainberg et al., 1998).
References, PMID: 9630229

Participating genes (sub-pathways included) (33): ACTB, CCT2, CCT3, CCT4, CCT5, CCT6A, CCT6B, CCT7, CCT8, PFDN1, PFDN2, PFDN4, PFDN5, PFDN6, TCP1, TUBA1A, TUBA1B, TUBA1C, TUBA3C, TUBA3D, TUBA3E, TUBA4A, TUBA4B, TUBA8, TUBAL3, TUBB1, TUBB2A, TUBB2B, TUBB3, TUBB4A, TUBB4B, TUBB6, VBP1